Organism: Homo sapiens
Source: CORUM
Cell line: HUVECs
Purification: anti bait coimmunoprecipitation
Reference: PMID 11425855

Subunits (3):
- AKT1 (AKT serine/threonine kinase 1): RAC-alpha serine/threonine-protein kinase
- HSP90AB1 (heat shock protein 90 alpha family class B member 1): Heat shock protein HSP 90-beta
- NOS3 (nitric oxide synthase 3): Nitric oxide synthase 3

Complex: AKT1-HSP90AB1-NOS3 complex
VEGF stimulation promotes the association of eNOS with HSP90 and AKT. Since the authors did not specify HSP90, we used HSP90AB1.
Synonyms: NOS3-HSP90-AKT complex, VEGF induced
Functions: angiogenesis; regulation of nitrogen utilization; nitric oxide biosynthetic process; cell surface receptor protein tyrosine kinase signaling pathway; nitric oxide mediated signal transduction; cellular response to vascular endothelial growth factor stimulus
